Relations of Homo sapiens RNU6-15P in Comparative Toxicogenomics Database, through Pathway Commons

RNU6-15P is affected by chloropicrin [PMID 26352163, 28476498]; ethanol [PMID 29432896]; isobutanol [PMID 29432896].